MNXR200716: reaction in the MetaNetX namespace

Reaction: Fe(2+) (MNXM1370983) [side 1] + Zn(2+) (MNXM729215) [side 1] = Fe(2+) (MNXM1370983) [side 2] + Zn(2+) (MNXM729215) [side 2]
Mass and charge balanced. Transport between compartments.

The same reaction in each source database:
- MetaCyc TRANS-RXN-499: Zn2+ [outside] + Fe2+ [outside] => Zn2+ [inside] + Fe2+ [inside]
